SynGO synapse annotation of Stxbp5
GO-CAM causal activity model. Organism: Rattus norvegicus.
Rationale: specific staining (absent in null mice, see supportive PMID) shows overlap with presynaptic markers Basoon, SYnaptophysin and Syntaxin, but less so with PSD95. Experimental description: M&M
Gene products: Stxbp5

Annotated activities:
1. activity of Stxbp5 [cell-based assay, confocal microscopy, immunodetection assay: PMID 16186257]
   occurs in: presynapse (part of superior cervical ganglion) [PMID 16186257]